Relations of Homo sapiens IGLV3-21 in Comparative Toxicogenomics Database, through Pathway Commons
Gene-to-gene relations here were derived automatically, often by joining two papers through a shared chemical. They need not mean that one gene acts on the other.

IGLV3-21 has its state changed by ABCC1 [PMID 12018890, 23052202, 26598702]; ABCG2 [PMID 23896426, 37660740]; AQP9 [PMID 15336539, 16968895, 19100828, 23563754, 25953102, 26598702]; ATOX1 [PMID 23896426, 32278528]; ATP7A [PMID 11350187, 14985339, 15467011, 15923132, 21336677, 23345593 and 5 more]; ATP7B [PMID 16549536, 23896426, 24368744, 24522273, 32278528]; CA1 [PMID 23720494, 23896426]; CLDN3 [PMID 23053666, 23896426]; CLDN4 [PMID 23053666, 23896426]; CSF3 [PMID 22940758, 26598702]; EGF [PMID 1374684, 1381348, 1502195, 2466336, 2833705, 7517665 and 128 more]; ESR1 [PMID 1374684, 1381348, 2466336, 2833705, 7517665, 7543144 and 128 more]; GCLC [PMID 23896426]; HSPA1B [PMID 16513158, 23896426]; IFNA1 [PMID 16005709, 23896426]; IFNA13 [PMID 16005709, 23896426]; IFNG [PMID 19306086, 23896426]; IL1A [PMID 1502195, 9278552, 23896426]; IL1B [PMID 1502195, 23896426]; IL6 [PMID 16513158, 20471814, 21333594, 23896426]; LEP [PMID 10965932, 23896426]; MCOLN1 [PMID 20864526, 23896426]; MIR182 [PMID 22045813, 23896426]; MIR183 [PMID 22045813, 23896426]; MIR96 [PMID 22045813, 23896426].
IGLV3-21 has its state changed by MT1A [PMID 22995156, 23896426]; MT2A [PMID 20303360, 21328412, 23896426]; MTHFR [PMID 23896426, 24583748]; NBDY [PMID 23720494, 23896426]; NGB [PMID 19154338, 23896426]; PPCDC [PMID 23720494, 23896426]; PSEN1 [PMID 21239495, 23896426]; SCO1 [PMID 21563821, 23896426]; SCO2 [PMID 21563821, 23345593, 23896426]; SELENBP1 [PMID 23720494, 23896426]; SLC11A2 [PMID 12388109, 19306086, 22562489, 23896426, 28904291]; SLC2A1 [PMID 17064664, 26598702]; SLC30A1 [PMID 18615482, 23896426]; SLC30A2 [PMID 17065149, 17126599, 17349999, 19494234, 19496757, 23896426]; SLC30A3 [PMID 17349999, 23896426]; SLC30A5 [PMID 17234632, 23896426]; SLC30A8 [PMID 16984975, 23896426]; SLC31A1 [PMID 23896426, 25594011, 32278528]; SLC31A2 [PMID 23896426, 24522273]; SLC39A1 [PMID 11301334, 12888280, 14525987, 15322118, 17126599, 23896426 and 1 more]; SLC39A14 [PMID 23896426, 28904291]; SLC39A4 [PMID 12801924, 14709598, 15322118, 17126599, 17202136, 23896426]; SLC39A6 [PMID 12839489, 17126599, 18272141, 23896426]; SLC39A8 [PMID 18390834, 22345571, 23896426, 26102734, 34822840]; SLC47A1 [PMID 23896426, 27871888].
IGLV3-21 has its state changed by SLC47A2 [PMID 23896426, 27871888]; SLC8A1 [PMID 10329968, 23896426]; SMIM1 [PMID 23720494, 23896426]; TNF [PMID 7532385, 16513158, 19306086, 22345571, 23896426]; TRPM7 [PMID 23896426, 30770447, 32080757]; TRPV5 [PMID 23896426, 23968883]; TRPV6 [PMID 21146870, 23896426, 23968883].
IGLV3-21 is affected by 2,4,6-tribromophenol [PMID 31675489]; 2,4-dibromophenyl 2,4,6-tribromophenyl ether [PMID 31675489]; Arsenic Trioxide [PMID 26598702]; CGP 52608 [PMID 28238834]; Copper; Zinc deficiency; bisphenol A [PMID 31675489]; cadmium atom; decabromodiphenyl ether [PMID 31675489]; nickel atom.
IGLV3-21 is in a complex with RORA.